Curated chemical-gene interactions, Comparative Toxicogenomics Database
Organism: Mus musculus

The compound results in decreased activity of protein:
- Aldh1a1 (PMID 16316642)

Compound: 4-(diethylamino)benzaldehyde (MeSH C055506)
